Pathway figure: Proposed model for MAPK inhibition in paired TP53WT and TP53MUT cell lines selected for resistance to MDM2 inhibitors
Paper: TP53 mutant cell lines selected for resistance to MDM2 inhibitors retain growth inhibition by MAPK pathway inhibitors but a reduced apoptotic response. Chiao-En Wu, et al. Cancer Cell Int. 2019;19:53. PMC6407233, F8
Possible Homo sapiens genes, matched automatically to the figure's text: MAPK12, MAPK13, TP53, MAPK3, MAPK10, MAPK1, MAPK8, MDM2, MAPK9, MAPK14, MAPK11

Caption: Proposed model for MAPK inhibition in paired TP53WT and TP53MUT cell lines selected for resistance to MDM2 inhibitors. WM35-R (a) and SN40R2 (b) were selected from WM35 and SJSA-1 respectively and both were sensitive to growth inhibition by MAPK pathway inhibition. The TP53MUT cells lost p53-dependent apoptosis but retained p53-independent cell cycle arrest and growth inhibition in response to inhibition of the MAPK pathway. SJSA-1 showed minimal p53-dependent apoptosis in response to MAPK pathway inhibition, plausibly resulting from p53 suppression by overexpression of MDM2
